Vim: innate immunity interactions
Curated in InnateDB. Organism: Mus musculus.

- Eed interacts with Vim (physical association). coimmunoprecipitation, stem cell, embryo, PMID 24457600; affinity chromatography technology, PMID 24457600
- Phosphorylation of Vim by Pak1 (phosphorylation; Pak1 as enzyme, Vim as enzyme target). protein kinase assay, PMID 11895474
- Vim interacts with Tsga10 (physical association). anti tag coimmunoprecipitation, macrophage, ascites, PMID 20797700